# 3-amino-4-hydroxybenzoate 2-monooxygenase
KEGG ortholog K25563
Symbol: creL, ptmB3
EC: 1.14.13.249

Reactions catalysed
3-Amino-4-hydroxybenzoate + NADPH + H+ + Oxygen <=> 3-Amino-2,4-dihydroxybenzoate + NADP+ + H2O (R12912)

Pathways
Biosynthesis of various antibiotics (map00998)
Metabolic pathways (map01100)
Biosynthesis of secondary metabolites (map01110)

Modules
Cremeomycin biosynthesis, aspartate/3,4-AHBA => cremeomycin (M00951)

Functional classification
Enzymes > 1. Oxidoreductases > 1.14  Acting on paired donors, with incorporation or reduction of molecular oxygen > 1.14.13  With NADH or NADPH as one donor, and incorporation of one atom of oxygen into the other donor > 1.14.13.249  3-amino-4-hydroxybenzoate 2-monooxygenase

Cross-references
COG: COG0654

References
Smanski MJ et al. Dedicated ent-kaurene and ent-atiserene synthases for platensimycin and platencin biosynthesis. Proc Natl Acad Sci U S A 108:13498-503 (2011) doi:10.1073/pnas.1106919108
Waldman AJ et al. The Cremeomycin Biosynthetic Gene Cluster Encodes a Pathway for Diazo Formation. Chembiochem 16:2172-5 (2015) doi:10.1002/cbic.201500407
Sugai Y et al. A nitrous acid biosynthetic pathway for diazo group formation in bacteria. Nat Chem Biol 12:73-5 (2016) doi:10.1038/nchembio.1991
